interferon, beta 1, fibroblast (INFB1)
Organism: Homo sapiens

Receptors in cell-cell communication lists:
IFNAR 1/2: listed by Kirouac 2010